Cholesterol biosynthetic process via desmosterol (Mouse)
Organism: Mus musculus
Type: Gene Ontology causal activity model

Activities:
1. ATP citrate synthase activity, enabled by Acly [direct assay: PMID 25450640]
   ATP(4-) + citric acid + coenzyme A(4-) => oxaloacetate(2-) + hydrogenphosphate + ADP(3-) + acetyl-CoA(4-)
   occurs in: cytosol [PMID 34491895]
   part of: acyl-CoA biosynthetic process [PMID 25450640]
   is causally upstream of step 2 (Acat2 acetyl-CoA C-acetyltransferase activity)

2. acetyl-CoA C-acetyltransferase activity, enabled by Acat2 [sequence orthology: PMID 4156910]
   acetyl-CoA(4-) => water + acetoacetyl-CoA(4-) + coenzyme A(4-)
   occurs in: cytosol [PMID 4156910]
   part of: isopentenyl diphosphate biosynthetic process, mevalonate pathway (part of zymosterol biosynthetic process (part of cholesterol biosynthetic process)) [PMID 36378328]
   provides input for step 3 (Hmgcs1 hydroxymethylglutaryl-CoA synthase activity)

3. hydroxymethylglutaryl-CoA synthase activity, enabled by Hmgcs1 [mutant phenotype: PMID 35671633]
   water + acetoacetyl-CoA(4-) + acetyl-CoA(4-) => hydron + (3S)-3-hydroxy-3-methylglutaryl-CoA(5-) + coenzyme A(4-)
   occurs in: cytosol [PMID 37579692]
   part of: isopentenyl diphosphate biosynthetic process, mevalonate pathway (part of zymosterol biosynthetic process (part of cholesterol biosynthetic process)) [PMID 35671633]
   provides input for step 4 (Hmgcr hydroxymethylglutaryl-CoA reductase (NADPH) activity)

4. hydroxymethylglutaryl-CoA reductase (NADPH) activity, enabled by Hmgcr [direct assay, mutant phenotype: PMID 11792727, PMID 12920113]
   hydron + (3S)-3-hydroxy-3-methylglutaryl-CoA(5-) + NADPH(4-) => (R)-mevalonate + coenzyme A(4-) + NADP(3-)
   occurs in: cytoplasmic side of endoplasmic reticulum membrane [PMID 22863805]
   part of: isopentenyl diphosphate biosynthetic process, mevalonate pathway (part of zymosterol biosynthetic process (part of cholesterol biosynthetic process)) [PMID 30354246, PMID 33109681]
   provides input for step 5 (Mvk mevalonate kinase activity)

5. mevalonate kinase activity, enabled by Mvk [direct assay, mutant phenotype: PMID 11792727, PMID 18008182, PMID 36189795]
   ATP(4-) + (R)-mevalonate => ADP(3-) + (R)-5-phosphonatomevalonate(3-)
   occurs in: cytosol [PMID 36189795]
   part of: isopentenyl diphosphate biosynthetic process, mevalonate pathway (part of zymosterol biosynthetic process (part of cholesterol biosynthetic process)) [PMID 36189795]
   provides input for step 6 (Pmvk phosphomevalonate kinase activity)

6. phosphomevalonate kinase activity, enabled by Pmvk [direct assay: PMID 11792727]
   ATP(4-) + (R)-5-phosphonatomevalonate(3-) => (R)-5-diphosphomevalonic acid + ADP(3-)
   occurs in: cytosol [PMID 11725955]
   part of: isopentenyl diphosphate biosynthetic process, mevalonate pathway (part of zymosterol biosynthetic process (part of cholesterol biosynthetic process)) [PMID 36323841]
   provides input for step 7 (Mvd diphosphomevalonate decarboxylase activity)

7. diphosphomevalonate decarboxylase activity, enabled by Mvd [direct assay: PMID 11792727]
   (R)-5-diphosphomevalonic acid + ATP(4-) => carbon dioxide + isopentenyl diphosphate + hydrogenphosphate + ADP(3-)
   occurs in: cytosol [PMID 12736493]
   part of: isopentenyl diphosphate biosynthetic process, mevalonate pathway (part of zymosterol biosynthetic process (part of cholesterol biosynthetic process)) [PMID 11792727]
   provides input for step 8 (Idi1 isopentenyl-diphosphate delta-isomerase activity)

8. isopentenyl-diphosphate delta-isomerase activity, enabled by Idi1 [direct assay: PMID 3189812]
   isopentenyl diphosphate => prenyl diphosphate
   occurs in: cytosol [PMID 29352187]
   part of: zymosterol biosynthetic process (part of cholesterol biosynthetic process) [PMID 3189812]
   provides input for step 9 (Fdps dimethylallyltranstransferase activity)

9. dimethylallyltranstransferase activity, enabled by Fdps [direct assay: PMID 23180723, PMID 3189812]
   prenyl diphosphate + isopentenyl diphosphate => geranyl diphosphate + diphosphate(3-)
   occurs in: cytosol [PMID 3189812]
   part of: zymosterol biosynthetic process (part of cholesterol biosynthetic process) [PMID 23180723, PMID 3189812]
   provides input for step 10 (Fdps (2E,6E)-farnesyl diphosphate synthase activity)

10. (2E,6E)-farnesyl diphosphate synthase activity, enabled by Fdps [direct assay: PMID 23180723, PMID 3189812]
   isopentenyl diphosphate + geranyl diphosphate => diphosphate(3-) + 2-trans,6-trans-farnesyl diphosphate(3-)
   occurs in: cytosol [PMID 3189812]
   part of: zymosterol biosynthetic process (part of cholesterol biosynthetic process) [PMID 23180723, PMID 3189812]
   provides input for step 11 (Fdft1 squalene synthase [NAD(P)H] activity)

11. squalene synthase [NAD(P)H] activity, enabled by Fdft1 [mutant phenotype: PMID 10521476]
   hydron + NADPH(4-) + 2-trans,6-trans-farnesyl diphosphate(3-) => squalene + presqualene diphosphate + diphosphate(3-) + NADP(3-)
   occurs in: cytoplasmic side of endoplasmic reticulum membrane [PMID 3189812]
   part of: zymosterol biosynthetic process (part of cholesterol biosynthetic process) [PMID 10521476, PMID 15793579]
   provides input for step 13 (Sqle squalene monooxygenase activity)

12. hydrolase activity, enabled by Plpp6 [direct assay, sequence orthology: PMID 16464866, PMID 36238896]
   water + presqualene diphosphate => presqualene monophosphate + hydrogenphosphate
   part of: cholesterol homeostasis [PMID 36238896]

13. squalene monooxygenase activity, enabled by Sqle [mutant phenotype: PMID 38613784]
   hydron + dioxygen + squalene + NADPH(4-) => water + (S)-2,3-epoxysqualene + NADP(3-)
   occurs in: cytoplasmic side of endoplasmic reticulum membrane [PMID 17374357]
   part of: zymosterol biosynthetic process (part of cholesterol biosynthetic process) [PMID 38613784]
   provides input for step 14 (Lss lanosterol synthase activity)

14. lanosterol synthase activity, enabled by Lss [direct assay, mutant phenotype: PMID 21818119, PMID 32101538]
   (S)-2,3-epoxysqualene => lanosterol
   occurs in: cytoplasmic side of endoplasmic reticulum membrane [PMID 21818119]
   part of: zymosterol biosynthetic process (part of cholesterol biosynthetic process) [PMID 32101538]
   provides input for step 15 (Cyp51 sterol 14-demethylase activity)

15. sterol 14-demethylase activity, enabled by Cyp51 [direct assay, mutant phenotype: PMID 14630712, PMID 23125191]
   hydron + dioxygen + lanosterol + NADPH(4-) => water + formate + 4,4-dimethyl-5alpha-cholesta-8,14,24-trien-3beta-ol + NADP(3-)
   occurs in: endoplasmic reticulum membrane [PMID 14630712]
   part of: zymosterol biosynthetic process (part of cholesterol biosynthetic process) [PMID 14630712]
   is causally upstream of, positive effect (+) step 17 (Lbr Delta14-sterol reductase activity)
   provides input for step 18 (Msmo1 C-4 methylsterol oxidase activity); step 16 (Tm7sf2 Delta14-sterol reductase activity)

16. Delta14-sterol reductase activity, enabled by Tm7sf2 [mutant phenotype: PMID 18785926]
   hydron + 4,4-dimethyl-5alpha-cholesta-8,14,24-trien-3beta-ol + NADPH(4-) => 14-demethyllanosterol + NADP(3-)
   occurs in: endoplasmic reticulum membrane [PMID 18785926]

17. Delta14-sterol reductase activity, enabled by Lbr [mutant phenotype: PMID 18785926]
   hydron + NADPH + 4,4-dimethyl-5alpha-cholesta-8,14,24-trien-3beta-ol => NADP(+) + 14-demethyllanosterol
   occurs in: nuclear envelope [PMID 20457914]
   part of: zymosterol biosynthetic process (part of cholesterol biosynthetic process) [PMID 18785926]

18. C-4 methylsterol oxidase activity, enabled by Msmo1 [mutant phenotype: PMID 23125191]
   hydron + dioxygen + NADPH(4-) + 4,4-dimethyl-5alpha-cholesta-8,14,24-trien-3beta-ol => water + NADP(3-) + 4beta-methylzymosterol-4alpha-carboxylate
   occurs in: endoplasmic reticulum membrane [PMID 8663358]
   part of: zymosterol biosynthetic process (part of cholesterol biosynthetic process) [PMID 23125191]
   provides input for step 19 (Nsdhl 3-beta-hydroxysteroid dehydrogenase [NAD(P)+]/C4-decarboxylase activity)

19. 3-beta-hydroxysteroid dehydrogenase [NAD(P)+]/C4-decarboxylase activity, enabled by Nsdhl [mutant phenotype: PMID 10369263]
   NAD(1-) + 4beta-methylzymosterol-4alpha-carboxylate => hydron + carbon dioxide + 3-dehydro-4-methylzymosterol + NADH(2-)
   occurs in: endoplasmic reticulum membrane [PMID 14506130]
   part of: zymosterol biosynthetic process (part of cholesterol biosynthetic process) [PMID 10369263, PMID 14506130]
   provides input for step 20 (Hsd17b7 3-beta-hydroxysteroid 3-dehydrogenase (NADP+) activity)

20. 3-beta-hydroxysteroid 3-dehydrogenase (NADP+) activity, enabled by Hsd17b7 [mutant phenotype: PMID 35128409]
   hydron + 3-dehydro-4-methylzymosterol + NADPH(4-) => NADP(3-) + 4-methylzymosterol
   occurs in: endoplasmic reticulum membrane [PMID 12829805]
   part of: zymosterol biosynthetic process (part of cholesterol biosynthetic process) [PMID 35128409]
   provides input for step 21 (Msmo1 C-4 methylsterol oxidase activity)

21. C-4 methylsterol oxidase activity, enabled by Msmo1 [mutant phenotype: PMID 23125191, PMID 35128409]
   hydron + dioxygen + NADPH(4-) + 4-methylzymosterol => water + NADP(3-) + 4-carboxyzymosterol
   occurs in: endoplasmic reticulum membrane
   part of: zymosterol biosynthetic process (part of cholesterol biosynthetic process) [PMID 23125191, PMID 35128409]
   provides input for step 22 (Nsdhl 3-beta-hydroxysteroid dehydrogenase [NAD(P)+]/C4-decarboxylase activity)

22. 3-beta-hydroxysteroid dehydrogenase [NAD(P)+]/C4-decarboxylase activity, enabled by Nsdhl [mutant phenotype: PMID 23125191]
   NAD(1-) + 4-carboxyzymosterol => hydron + carbon dioxide + zymosterone + NADH(2-)
   occurs in: endoplasmic reticulum membrane
   part of: zymosterol biosynthetic process (part of cholesterol biosynthetic process) [PMID 23125191]
   provides input for step 23 (Hsd17b7 3-beta-hydroxysteroid 3-dehydrogenase (NADP+) activity)

23. 3-beta-hydroxysteroid 3-dehydrogenase (NADP+) activity, enabled by Hsd17b7 [direct assay: PMID 12829805]
   hydron + zymosterone + NADPH(4-) => zymosterol + NADP(3-)
   occurs in: endoplasmic reticulum membrane [PMID 12829805]
   part of: zymosterol biosynthetic process (part of cholesterol biosynthetic process) [PMID 18669642]; cholesterol biosynthetic process
   provides input for step 24 (Ebp intramolecular oxidoreductase activity, transposing C=C bonds)

24. intramolecular oxidoreductase activity, transposing C=C bonds, enabled by Ebp [mutant phenotype: PMID 32286791]
   zymosterol => 5alpha-cholesta-7,24-dien-3beta-ol
   occurs in: endoplasmic reticulum membrane [PMID 12760743]
   part of: cholesterol biosynthetic process [PMID 32286791]
   provides input for step 25 (Sc5d sterol desaturase activity)

25. sterol desaturase activity, enabled by Sc5d [mutant phenotype: PMID 12812989]
   5alpha-cholesta-7,24-dien-3beta-ol => 7-dehydrodesmosterol
   occurs in: endoplasmic reticulum membrane [PMID 30535733]
   part of: cholesterol biosynthetic process [PMID 12812989]
   provides input for step 26 (Dhcr7 oxidoreductase activity, acting on the CH-CH group of donors, NAD or NADP as acceptor)

26. oxidoreductase activity, acting on the CH-CH group of donors, NAD or NADP as acceptor, enabled by Dhcr7 [mutant phenotype, sequence orthology: PMID 20804844, PMID 34098080]
   5alpha-cholesta-7,24-dien-3beta-ol => desmosterol
   occurs in: endoplasmic reticulum membrane [PMID 34098080]
   part of: cholesterol biosynthetic process [PMID 12812989]
   provides input for step 27 (Dhcr24 oxidoreductase activity, acting on the CH-CH group of donors, NAD or NADP as acceptor)

27. oxidoreductase activity, acting on the CH-CH group of donors, NAD or NADP as acceptor, enabled by Dhcr24 [mutant phenotype: PMID 16407971]
   hydron + desmosterol + NADPH(4-) => cholesterol + NADP(3-)
   occurs in: endoplasmic reticulum membrane [PMID 30535733]
   part of: cholesterol biosynthetic process [PMID 30891795]
   is causally upstream of step 28 (Arv1 sterol transfer activity)

28. sterol transfer activity, enabled by Arv1 [mutant phenotype: PMID 20663892, PMID 26479315]
   occurs in: endoplasmic reticulum membrane [PMID 20663892]
   part of: cholesterol biosynthetic process [PMID 20663892, PMID 26479315]
   primary input: cholesterol
   starts from: endoplasmic reticulum membrane

Gene products: Acat2, Acly, Arv1, Cyp51, Dhcr24, Dhcr7, Ebp, Fdft1, Fdps, Hmgcr, Hmgcs1, Hsd17b7, Idi1, Lbr, Lss, Msmo1, Mvd, Mvk, Nsdhl, Plpp6, Pmvk, Sc5d, Sqle, Tm7sf2